Drug: Ravidasvir hydrochloride (USAN)
KEGG drug D12745
Also called: Ravidasvir dihydrochloride

[Properties]
  Formula: C42H50N8O6. 2HCl
  Exact mass: 834.3387
  Mol weight: 835.81

[Efficacy]
  Antiviral, NS5A inhibitor

[Targets]
  HCV NS5A

[Pathways of the targets]
  Viral genome structure (ko03230)
  Viral replication (ko03240)
  Hepatitis C (ko05160)
  Viral carcinogenesis (ko05203)

[Networks]
  Hepatitis C virus (HCV) (nt06163)

[Class]
  Antiviral
  DG03198  Anti-HCV agent
  DG01999  HCV NS5A inhibitor

[Classification]
  Anatomical Therapeutic Chemical (ATC) classification > J ANTIINFECTIVES FOR SYSTEMIC USE > J05 ANTIVIRALS FOR SYSTEMIC USE > J05A DIRECT ACTING ANTIVIRALS > J05AP Antivirals for treatment of HCV infections > J05AP13 Ravidasvir
  Drug groups > Antiviral > DG03198  Anti-HCV agent > DG01999  HCV NS5A inhibitor > DG03286  Ravidasvir
  Antimicrobials > Antivirals > Genome replication inhibitor > HCV NS5A/NS5B inhibitor

[Comment]
  Treatment of hepatitis C
  ATC code: J05AP13
  Chemical structure group: DG03286

[Cross-references]
  CAS: 1303533-81-4
  PubChem: 497621158
